MLH3 (mutL homolog 3 (E. coli))
Signalling relations curated in SPIKE. Organism: Homo sapiens.

- Member of: MUTL homologs (family); MUTL-gama (complex)